UMP biosynthesis via de novo pathway in Leptospira biflexa serovar Patoc (strain Patoc 1 / ATCC 23582 / Paris)

Class: Pyrimidine metabolism

Sub-pathway: (S)-dihydroorotate from bicarbonate
Step 2 of 3: Aspartate carbamoyltransferase catalytic subunit, gene pyrB (LEPBI_I1026), UniProt B0SMK5, EC 2.1.3.2
  carbamoyl phosphate + L-aspartate = N-carbamoyl-L-aspartate + phosphate + H(+) [RHEA:20013]
  Evidence for the pathway: by sequence model

Sub-pathway: UMP from orotate
Step 1 of 2: Orotate phosphoribosyltransferase, gene pyrE (LEPBI_I2428), UniProt B0SL24, EC 2.4.2.10
  orotidine 5'-phosphate + diphosphate = orotate + 5-phospho-alpha-D-ribose 1-diphosphate [RHEA:10380]
  Cofactors: Mg(2+)
  Evidence for the pathway: by sequence model
